# The Organic Solute Transporter (OST) Family (TC 2.A.82)

Transporter Classification Database family. Class 2: Electrochemical Potential-driven Transporters; subclass 2.A: Porters (uniporters, symporters, antiporters). Superfamily: Transporter-Opsin-G protein-coupled receptor (TOG) Superfamily. 11 transport systems.

2.A.82.1.1  The organic solute transporter, OSTα/OSTβ, which transports steroids and other organic solutes including taurocholate, estrone sulfate, digoxin, and prostaglandin E2 (Wang et al. 2001). Transport is sodium-independent, saturable, and inhibited by other steroids and anionic drugs. Human and mouse OSTalpha-OSTbeta were able to mediate transport of taurocholate, digoxin, and prostaglandin E2 but not of estradiol 17beta-d-glucuronide or p-aminohippurate (Seward et al. 2003).
  Example: OSTα/OSTβ of the little skate, Raja erinacea OSTα (AAK14805) OSTβ (AAK14806) [Animals]
  Substrates: taurocholic acid, estrone 3-sulfate, prostaglandin E2, digoxin
  Proteins: slc51b (Q90YM4) - Organic solute transporter subunit beta - Leucoraja erinaceus (Little skate) (Raja erinacea) - 1 TMS - Cell membrane / Single-pass type I membrane protein; slc51a (Q90YM5) - Organic solute transporter subunit alpha - Leucoraja erinaceus (Little skate) (Raja erinacea) - 7 TMS - Cell membrane / Multi-pass membrane protein
  PMIDs: 11470901
  Pfam: PF03619

2.A.82.1.2  The organic solute transporter OSTα/OSTβ or SLC51A/SLC51B (transports the same anions as the 2.A.82.1.1 system) (The ileal enterocyte basolateral bile acid transporter; uses facilitated diffusion vian an anion:anion antiport mechanism with sulfate or bicarbonate as the counter anion) (Dawson et al., 2005). Transports steroid-derived molecules as well as glycine and taurine conjugated bile acids (Ballatori et al. 2013). Heterodimerization increases stability, facilitates post-translational modification and is required for delivery to the plasma membrane. This system is essential for intestinal bile acid and dietary lipid absorption (Ballatori et al. 2013). Four OSTalpha amino acids (Ser228, Thr229, Gln269 and Glu305) affect expression of OSTalpha/beta and may influence OSTalpha/beta-mediated bile acid transport (Murphy et al. 2021).
  Example: OSTα/OSTβ of Homo sapiens OSTα (AAP23993) OSTβ (AAP23992) [Animals]
  Substrates: hydrogencarbonate, sulfate, glycocholic acid, taurocholic acid
  Proteins: SLC51A (Q86UW1) - Organic solute transporter subunit alpha - Homo sapiens (Human) - 7 TMS - Cell membrane / Multi-pass membrane protein; SLC51B (Q86UW2) - Organic solute transporter subunit beta - Homo sapiens (Human) - 1 TMS - Cell membrane / Single-pass membrane protein
  OMIM: 612084, 612085
  PMIDs: 12719432, 14702039, 16317684, 16269519, 16251721, 15489334
  Pfam: PF03619

2.A.82.1.3  Transmembrane protein 184B (Putative MAPK-activating protein FM08). It has been concluded that this protein is responsible for ibuprofin and possibly taurine uptake, and that its gene expression is regulated by the Nfat5 transcription factor (Rasmussen et al. 2019).
  Example: TMEM184B of Homo sapiens [Animals]
  Protein: TMEM184B (Q9Y519) - Transmembrane protein 184B - Homo sapiens (Human) - 7 TMS - Membrane / Multi-pass membrane protein
  PMIDs: 12761501, 15461802, 14702039, 17974005, 10591208, 15489334, 16303743, 17081983, 18691976, 18669648, 19413330, 19690332
  Pfam: PF03619

2.A.82.1.4  Organic solute transporter alpha-like protein C18A3.4WormC18A3.4 of Caenorhabditis elegans
  Substrates: orobol
  Protein: osta-2 (Q18071) - Organic solute transporter alpha-like protein 2 - Caenorhabditis elegans - 7 TMS - Cell membrane / Multi-pass membrane protein
  PMIDs: 9851916

2.A.82.1.5  Ostα subunit homologue
  Example: Ostα of Thalassiosira oceanica [Stramenophiles]
  Substrates: taurocholic acid, estrone 3-sulfate, prostaglandin E2, digoxin
  Protein: K0S6H8 - Uncharacterized protein - Thalassiosira oceanica (Marine diatom) - 7 TMS

2.A.82.1.6  Uncharacterized protein of 335 aas and 7 TMSs.
  Example: UP of Oreochromis niloticus (Nile tilapia) (Tilapia nilotica)
  Protein: LOC100690465 (I3JC37) - Uncharacterized protein - Oreochromis niloticus (Nile tilapia) - 7 TMS

2.A.82.1.7  Uncharacteerized protein of 356 aas and 8 TMSs.
  Example: UP of Entamoeba histolytica
  Protein: C4LSF3 - Uncharacterized protein - Entamoeba histolytica - 8 TMS

2.A.82.1.8  Transmembrane protein 184 (TMM184) homolog of 426 aas and 6 TMSs.
  Example: TMM184 of Schizosaccharomyces pombe (Fission yeast)
  Protein: hfl1 (Q09906) - Vacuole membrane protein hfl11 - Schizosaccharomyces pombe (strain 972 / ATCC 24843) (Fission yeast) - 6 TMS - Membrane / Multi-pass membrane protein
  Structures: 6AAF

2.A.82.1.9  TMEM184A of 413 aas and 7 TMSs. Heparin decreases the tumor necrosis factor alpha (TNFalpha)-induced endothelial stress responses in vascular smooth muscle cells, and these responses require transmembrane protein 184A as well as induction of dual specificity phosphatase 1 (Farwell et al. 2016). Thus, TMEM184A functions as a heparin receptor and mediates anti-inflammatory responses.
  Example: TMEM184A of Homo sapiens
  Protein: TMEM184A (Q6ZMB5) - Transmembrane protein 184A - Homo sapiens (Human) - 7 TMS - Cell membrane / Multi-pass membrane protein

2.A.82.1.10  Sdmg1 (TMEM184a) of 425 aas and 7 or 8 TMSs in a 3 or 4 + 4 TMS arrangement. Sdmg1 is a component of secretory granules in mouse secretory exocrine tissues. It is mainly expressed in the gonads where it may have a role in mediating signaling between somatic cells and germ cells. Secretory exocrine cells in the pancreas, salivary gland, and mammary gland also have Sdmg1. Expression is up-regulated during pancreas development when regulated secretory granules start to appear, and Sdmg1 colocalizes with secretory granule markers in adult pancreatic acinar cells. It co-purifies with secretory granules during subcellular fractionation of the pancreas, but Sdmg1 and the secretory granule marker Vamp2 are localized to distinct subdomains in the secretory granule membrane. Thus, Sdmg1 is a component of regulated secretory granules in exocrine secretory cells and the developmental regulation of Sdmg1 expression is related to post-Golgi membrane trafficking (Best and Adams 2009). It is associated with germ cell sex determination and germline-soma interactions in mice (Best et al. 2008).
  Example: Sdmg1 of Mus musculus
  Protein: Tmem184a (Q3UFJ6) - Transmembrane protein 184A - Mus musculus (Mouse) - 7 TMS - Cell membrane / Multi-pass membrane protein

2.A.82.1.11  Lazarus 1 (ZmLAZ1-4) of 404 aas and 7 TMSs. This zinc uptake transporter modulates zinc homeostasis and can be found on plasma and vacuolar membranes in maize (Liu et al. 2022). In plants, it is a Zn2+ transporter in spite of the dissimilar functions of its homologs in animals (Liu et al. 2022).
  Example: LAZ1-4 of Zea mays (Maize)
  Substrates: zinc(2+)
  Protein: LOC100382518 (C4J3S7) - LAZ1-4 - Zea mays (Maize) - 7 TMS - Membrane / Multi-pass membrane protein